Pathway figure: Metformin activates AMPK/SIRT1/NFKB pathway and induces mitochondrial dysfunction to drive caspase3/GSDME-mediated cancer cell pyroptosis
Paper: Metformin activates AMPK/SIRT1/NF-κB pathway and induces mitochondrial dysfunction to drive caspase3/GSDME-mediated cancer cell pyroptosis. Zhaodi Zheng, et al. Cell Cycle. 2020;19(10):1089-1104. PMC7217368, F1
Candidate Homo sapiens genes, from OCR of the figure and alias matching: PRKAG2, PRKAA1, PRKAA2, PRKAB1, PRKAB2, PRKAG1, PRKAG3, SIRT1, MMP9, MMP15, MMP16, MMP17, MMP19, MMP24, MMP28, MMP21, MMP1, MMP2, MMP3, MMP7, MMP8, MMP10, MMP11, MMP12, MMP13, MMP14, MMP23B, MMP20, MMP27, MMP25, NFKB1, NFKB2, REL, RELA, RELB, BAX

Caption: Figure.
